# FDFT1
Organism: Homo sapiens
Identifier: P37268
Protein name: Squalene synthase

Regulation collected from pathway and interaction resources:
1. SREBF1 (Sterol regulatory element-binding protein 1) induces transcription of FDFT1 [ENCODE-proximal, ExTRI, JASPAR, NTNU.Curated, ReMap, TFactS, TRRUST, DoRothEA confidence A; PMID 11008488, 11111077, 18413311, 9575211, 9748295]
2. SREBF2 (Sterol regulatory element-binding protein 2) induces transcription of FDFT1 [ARACNe-GTEx, ENCODE-proximal, ExTRI, NTNU.Curated, TFactS, TRRUST, DoRothEA confidence A; PMID 11008488, 11111077, 18413311, 9575211]
3. E2F4 (Transcription factor E2F4) induces transcription of FDFT1 [DoRothEA-A, HTRIdb, PAZAR, RegNetwork, TRED, DoRothEA confidence A; PMID 17531812]
4. Binding partners, no direction known: ANXA5 [HPRD, SPIKE; PMID 16169070]; ARL6IP1 [HPRD, SPIKE; PMID 16169070]; RUVBL2 [HPRD, SPIKE; PMID 16169070]; SHPRH [HPRD, SPIKE; PMID 16169070]; TMEM43 [HPRD, SPIKE; PMID 16169070]

Intercellular roles and location: intracellular, receptor, transmembrane, transmembrane predicted